MNXR148499: R04009

Reaction: CO2 + Aldoxime = 2-Oxoacid oxime
Not balanced or not checked.
EC numbers: 1.14.13.-

The same reaction in each source database:
- ModelSEED rxn06553 (R04009): CO2 + Aldoxime = H+ + 2-Oxoacid oxime
